MYCT1 (Homo sapiens): relations recorded in Comparative Toxicogenomics Database
Pathway Commons computed the links between genes from records about chemicals. Many just mean that two genes share a chemical or a treatment in the cited papers.

MYCT1 has its expression controlled by NOG [PMID 27188386].
MYCT1 has its state changed by AQP7 [PMID 11972053, 32406909]; AQP9 [PMID 11972053, 19341753, 32406909]; AS3MT [PMID 28537708, 32406909]; CTSL [PMID 23968587, 32406909]; GSTO1 [PMID 16930657, 32406909]; PNP [PMID 12928150, 19248796, 32406909]; SLCO1B1 [PMID 16479312, 32406909].
MYCT1 is affected by 1,1,1-Trichloro-2-(o-chlorophenyl)-2-(p-chlorophenyl)ethane [PMID 18204070]; 2,2',5,5'-tetrachlorobiphenyl [PMID 36804509]; 4,4'-sulfonyldiphenol [PMID 33476716]; arsenite(3-) [PMID 32406909]; benzo[a]pyrene [PMID 27901495]; butanal [PMID 26079696]; dorsomorphin [PMID 27188386]; doxorubicin [PMID 29803840]; ethanol [PMID 28986285]; lithium chloride [PMID 23527032]; mercury dibromide [PMID 27188386]; methylisothiazolinone [PMID 31629900]; panobinostat [PMID 27188386]; phenylmercury acetate [PMID 26272509, 27188386]; polychlorobiphenyl [PMID 21334430]; prothioconazole [PMID 35048155]; sodium arsenite [PMID 23876855]; trichostatin A [PMID 24935251, 26272509, 27188386]; triclosan [PMID 30510588]; valproic acid [PMID 23179753, 24383497, 25979313, 26272509, 27188386, 28001369 and 1 more].
MYCT1 is in a complex with G3BP1.